Target: CEACAM3
Organism: Homo sapiens
Identifier: P40198
Protein name: Cell adhesion molecule CEACAM3

Regulation collected from pathway and interaction resources:
- CEACAM5 (Cell adhesion molecule CEACAM5) acts on CEACAM3 [Cellinker; PMID 32589946]
- CSNK1A1L (Casein kinase I isoform alpha-like) acts on CEACAM3 [HPRD, PhosphoPoint; PMID 11708798]
- PTPRJ (Receptor-type tyrosine-protein phosphatase eta) inhibits CEACAM3 [SIGNOR; PMID 35850306]
- SRC (Proto-oncogene tyrosine-protein kinase Src) acts on CEACAM3 [HPRD, PhosphoPoint; PMID 11708798]
- ESR1 (Estrogen receptor) induces transcription of CEACAM3 [DoRothEA-A, HTRI, HTRIdb, PAZAR, DoRothEA confidence A; PMID 20034404]
- Binding partners, no direction known: S100A8 [HPRD, InnateDB; PMID 11708798]

Intercellular roles and location: adhesion, cell adhesion, cell surface, extracellular, intracellular, plasma membrane, plasma membrane transmembrane, transmembrane, transmembrane predicted